ERBB2: innate immunity interactions
Curated in InnateDB. Organism: Homo sapiens.

- CDH1 physically interacts with ERBB2 (physical interaction). coimmunoprecipitation, gastric adenocarcinoma cell line, PMID 7999105
- CTNNB1 physically interacts with ERBB2 (physical interaction). coimmunoprecipitation, melanoma cell line, PMID 11245482; coimmunoprecipitation, gastric adenocarcinoma cell line, PMID 7999105; pull down, PMID 7702605; far western blotting, PMID 7702605
- ELAVL1 interacts with ERBB2 (physical association; ERBB2 rna). coimmunoprecipitation, epithelial cell, breast adenocarcinoma cell line, PMID 18644987
- ERBB2 interacts with GAB2 (physical association). coimmunoprecipitation, kidney cell line, PMID 11782427
- ERBB2 interacts with HDAC6 (physical association; ERBB2 rna). coimmunoprecipitation, epithelial cell, breast adenocarcinoma cell line, PMID 18644987
- ERBB2 physically interacts with CTNNA1 (physical interaction). coimmunoprecipitation, gastric adenocarcinoma cell line, PMID 7999105
- ERBB2 physically interacts with ERBB2IP (physical interaction). coimmunoprecipitation, epithelial cell, breast adenocarcinoma cell line, PMID 18316330; two hybrid, PMID 11278603; pull down, PMID 11278603; pull down, PMID 10878805
- ERBB2 physically interacts with Erbb2ip (physical interaction). anti tag coimmunoprecipitation, kidney cell line, PMID 17100642
- ERBB2 physically interacts with JUP (physical interaction). coimmunoprecipitation, gastric adenocarcinoma cell line, PMID 7999105; far western blotting, PMID 7702605
- IQGAP1 interacts with ERBB2 (physical association). pull down, epithelial cell, breast adenocarcinoma cell line, PMID 21724847; anti bait coimmunoprecipitation, epithelial cell, breast adenocarcinoma cell line, PMID 21724847
- Phosphorylation of ERBB2 by SRPK1 (phosphorylation reaction; SRPK1 as enzyme, ERBB2 as enzyme target). protein kinase assay, PMID 23602568